MNXR160226: reaction in the MetaNetX namespace

Reaction: SL659 + CoA = hexadecanoyl-CoA + 2-O-sulfo-alpha,alpha-trehalose
Not balanced or not checked.

The same reaction in each source database:
- BiGG PAPA2: Coenzyme A + SL659 = H+ + Palmitoyl-CoA (n-C16:0CoA) + Trehalose 2 sulfate
